Curated chemical-gene interactions, Comparative Toxicogenomics Database
Organism: Canis lupus familiaris

Interactions in context:
- the compound promotes the reaction [CDIPT protein results in increased metabolism of Cytidine Diphosphate Diglycerides] (PMID 2579070)
- [the compound promotes the reaction [CDIPT protein results in increased metabolism of Cytidine Diphosphate Diglycerides]] which results in increased abundance of Cytidine Monophosphate (PMID 2579070)

Compound: Inositol (MeSH D007294)
